nicolin-1
KEGG ortholog K16607
Symbol: NICN1

[Functional classification]
- KEGG Orthology (KO) > Brite Hierarchies > Protein families: signaling and cellular processes > Cilium and associated proteins
- KEGG Orthology (KO) > Brite Hierarchies > Protein families: signaling and cellular processes > Cytoskeleton proteins
- Cilium and associated proteins > Primary cilia and associated proteins > Tubulin polyglutamylase and associated proteins
- Cytoskeleton proteins > Eukaryotic cytoskeleton proteins > Microtubules > Tubulin-binding proteins > Tubulin modification proteins > Tubulin polyglutamylase complex components

[Genes in model organisms]
- Homo sapiens (human): NICN1
- Mus musculus (house mouse): Nicn1
- Rattus norvegicus (rat): Nicn1
- Danio rerio (zebrafish): nicn1

[References]
- Janke C et al. Tubulin polyglutamylase enzymes are members of the TTL domain protein family. Science 308:1758-62 (2005) PMID:15890843
- Backofen B et al. Cloning and characterization of the mammalian-specific nicolin 1 gene (NICN1) encoding a nuclear 24 kDa protein. Eur J Biochem 269:5240-5 (2002) PMID:12392556
